Organism: Natranaerobius thermophilus (strain ATCC BAA-1301 / DSM 18059 / JW/NM-WN-LF)

Sub-pathway: L-histidine from 5-phospho-alpha-D-ribose 1-diphosphate
Step 5 of 9: Imidazole glycerol phosphate synthase subunit HisF, gene hisF (Nther_1997), UniProt B2A6X0, EC 4.3.2.10
  5-[(5-phospho-1-deoxy-D-ribulos-1-ylimino)methylamino]-1-(5-phospho-beta-D-ribosyl)imidazole-4-carboxamide + L-glutamine = D-erythro-1-(imidazol-4-yl)glycerol 3-phosphate + 5-amino-1-(5-phospho-beta-D-ribosyl)imidazole-4-carboxamide + L-glutamate + H(+) [RHEA:24793]
  Location: Cytoplasm
  Evidence for the pathway: by sequence model

Pathway: L-histidine biosynthesis (amino-acid biosynthesis) in Natranaerobius thermophilus (strain ATCC BAA-1301 / DSM 18059 / JW/NM-WN-LF).
